bavachinin
Mus musculus, Comparative Toxicogenomics Database, MeSH C468752

Bavachinin results in increased cleavage of protein:
- Casp1, Gsdmd (PMID 38969277)

Interactions in context:
- [Lipopolysaccharides co-treated with bavachinin] results in increased expression of ADGRE1 protein (PMID 38969277)
- N-(1,2,3,5,6,7-hexahydro-S-indacen-4-ylcarbamoyl)-4-(2-hydroxy-2-propanyl)-2-furansulfonamide inhibits the reaction [[Lipopolysaccharides co-treated with bavachinin] results in increased expression of ADGRE1 protein] (PMID 38969277)
- AIM2 protein affects the reaction [[Lipopolysaccharides results in increased susceptibility to bavachinin] which results in increased activity of and results in increased cleavage of CASP1 protein] (PMID 38969277)
- AIM2 protein affects the reaction [[Lipopolysaccharides results in increased susceptibility to bavachinin] which results in increased expression of IL1B protein] (PMID 38969277)
- bavachinin promotes the reaction [Lipopolysaccharides results in increased cleavage of CASP1 protein] (PMID 38969277)
- carnosol inhibits the reaction [[Lipopolysaccharides results in increased susceptibility to bavachinin] which results in increased activity of and results in increased cleavage of CASP1 protein] (PMID 38969277)
- Lipopolysaccharides promotes the reaction [bavachinin results in increased cleavage of CASP1 protein] (PMID 38969277)
- [Lipopolysaccharides results in increased susceptibility to bavachinin] which results in increased activity of and results in increased cleavage of CASP1 protein (PMID 38969277)
- N-(1,2,3,5,6,7-hexahydro-S-indacen-4-ylcarbamoyl)-4-(2-hydroxy-2-propanyl)-2-furansulfonamide inhibits the reaction [[Lipopolysaccharides results in increased susceptibility to bavachinin] which results in increased activity of and results in increased cleavage of CASP1 protein] (PMID 38969277)
- [ODN A151 co-treated with carnosol] inhibits the reaction [[Lipopolysaccharides results in increased susceptibility to bavachinin] which results in increased activity of and results in increased cleavage of CASP1 protein] (PMID 38969277)
- ODN A151 inhibits the reaction [[Lipopolysaccharides results in increased susceptibility to bavachinin] which results in increased activity of and results in increased cleavage of CASP1 protein] (PMID 38969277)
- bavachinin inhibits the reaction [COL2A1 protein results in decreased expression of IL10 protein] (PMID 37358659)
- bavachinin inhibits the reaction [COL2A1 protein results in increased expression of IL1B mRNA] (PMID 37358659)
- bavachinin inhibits the reaction [COL2A1 protein results in increased expression of IL1B protein] (PMID 37358659)
- bavachinin inhibits the reaction [COL2A1 protein results in increased expression of IL6 mRNA] (PMID 37358659)
- bavachinin inhibits the reaction [COL2A1 protein results in increased expression of IL6 protein] (PMID 37358659)
- bavachinin inhibits the reaction [COL2A1 protein results in increased expression of TNF mRNA] (PMID 37358659)
- bavachinin inhibits the reaction [COL2A1 protein results in increased expression of TNF protein] (PMID 37358659)
- [Lipopolysaccharides co-treated with bavachinin] results in increased expression of GPT protein (PMID 38969277)
- N-(1,2,3,5,6,7-hexahydro-S-indacen-4-ylcarbamoyl)-4-(2-hydroxy-2-propanyl)-2-furansulfonamide inhibits the reaction [[Lipopolysaccharides co-treated with bavachinin] results in increased expression of GPT protein] (PMID 38969277)
- bavachinin promotes the reaction [Lipopolysaccharides results in increased expression of GSDMD mRNA] (PMID 38969277)
- [Lipopolysaccharides co-treated with bavachinin] results in increased cleavage of GSDMD protein (PMID 38969277)
- [Lipopolysaccharides results in increased susceptibility to bavachinin] which results in increased cleavage of GSDMD protein (PMID 38969277)
- carnosol inhibits the reaction [[Lipopolysaccharides results in increased susceptibility to bavachinin] which results in increased expression of IL1B protein] (PMID 38969277)
- [Lipopolysaccharides co-treated with bavachinin] results in increased expression of IL1B mRNA (PMID 38969277)
- [Lipopolysaccharides co-treated with bavachinin] results in increased expression of IL1B protein (PMID 38969277)
- [Lipopolysaccharides results in increased susceptibility to bavachinin] which results in increased expression of IL1B protein (PMID 38969277)
- N-(1,2,3,5,6,7-hexahydro-S-indacen-4-ylcarbamoyl)-4-(2-hydroxy-2-propanyl)-2-furansulfonamide inhibits the reaction [[Lipopolysaccharides co-treated with bavachinin] results in increased expression of IL1B protein] (PMID 38969277)
- N-(1,2,3,5,6,7-hexahydro-S-indacen-4-ylcarbamoyl)-4-(2-hydroxy-2-propanyl)-2-furansulfonamide inhibits the reaction [[Lipopolysaccharides results in increased susceptibility to bavachinin] which results in increased expression of IL1B protein] (PMID 38969277)
- [ODN A151 co-treated with carnosol] inhibits the reaction [[Lipopolysaccharides results in increased susceptibility to bavachinin] which results in increased expression of IL1B protein] (PMID 38969277)
- ODN A151 inhibits the reaction [[Lipopolysaccharides results in increased susceptibility to bavachinin] which results in increased expression of IL1B protein] (PMID 38969277)
- bavachinin promotes the reaction [Lipopolysaccharides results in increased expression of IL6 mRNA] (PMID 38969277)
- [Lipopolysaccharides co-treated with bavachinin] results in increased expression of IRGM1 mRNA (PMID 38969277)
- [Lipopolysaccharides co-treated with bavachinin] results in increased expression of NEK7 mRNA (PMID 38969277)
- [Lipopolysaccharides co-treated with bavachinin] results in increased expression of NLRP3 mRNA (PMID 38969277)
- [Lipopolysaccharides results in increased susceptibility to bavachinin] promotes the reaction [PYCARD protein binds to PYCARD protein] (PMID 38969277)
- [Lipopolysaccharides co-treated with bavachinin] results in increased expression of TNF mRNA (PMID 38969277)
- [Lipopolysaccharides co-treated with bavachinin] results in increased expression of TNF protein (PMID 38969277)
- N-(1,2,3,5,6,7-hexahydro-S-indacen-4-ylcarbamoyl)-4-(2-hydroxy-2-propanyl)-2-furansulfonamide inhibits the reaction [[Lipopolysaccharides co-treated with bavachinin] results in increased expression of TNF protein] (PMID 38969277)

Effects on cell and tissue processes:
- [Lipopolysaccharides co-treated with bavachinin] results in increased leukocyte migration involved in inflammatory response, in Liver (PMID 38969277)
- N-(1,2,3,5,6,7-hexahydro-S-indacen-4-ylcarbamoyl)-4-(2-hydroxy-2-propanyl)-2-furansulfonamide inhibits the reaction [[Lipopolysaccharides co-treated with bavachinin] results in increased leukocyte migration involved in inflammatory response], in Liver (PMID 38969277)
- [Lipopolysaccharides co-treated with bavachinin] results in increased necrotic cell death, in Liver (PMID 38969277)
- N-(1,2,3,5,6,7-hexahydro-S-indacen-4-ylcarbamoyl)-4-(2-hydroxy-2-propanyl)-2-furansulfonamide inhibits the reaction [[Lipopolysaccharides co-treated with bavachinin] results in increased necrotic cell death], in Liver (PMID 38969277)
- bavachinin results in increased negative regulation of mitochondrial membrane potential, in Liver, Hepatocytes, Cell Line (PMID 38242895)
- Acetylcysteine inhibits the reaction [[[Lipopolysaccharides results in increased susceptibility to bavachinin] which results in increased reactive oxygen species metabolic process] which results in increased abundance of 5-(6'-triphenylphosphoniumhexyl)-5,6-dihydro-6-phenyl-3,8-phenanthridinediammine], in Bone Marrow, Macrophages, Cells, Cultured, Mitochondria (PMID 38969277)
- [Lipopolysaccharides results in increased susceptibility to bavachinin] which results in increased reactive oxygen species metabolic process, in Bone Marrow, Macrophages, Cells, Cultured, Mitochondria (PMID 38969277)
- [[Lipopolysaccharides results in increased susceptibility to bavachinin] which results in increased reactive oxygen species metabolic process] which results in increased abundance of 5-(6'-triphenylphosphoniumhexyl)-5,6-dihydro-6-phenyl-3,8-phenanthridinediammine, in Bone Marrow, Macrophages, Cells, Cultured, Mitochondria (PMID 38969277)
